Compound: Nocardicin B
KEGG compound C17350

Properties
Formula: C23H24N4O9
Exact mass: 500.1543
Mol weight: 500.46

Cross-references
CAS: 60134-71-6
PubChem: 96023703
KNApSAcK: C00018106
NIKKAJI: J18.342C
